Drug: Cioteronel (USAN/INN)
KEGG drug D03515

Properties:
Formula: C16H28O2
Exact mass: 252.2089
Mol weight: 252.39

Efficacy:
Antineoplastic

Targets:
NR3C4 (AR)

Class:
Antineoplastic
DG01591  Androgen receptor antagonist

Classification:
Drug groups > Antineoplastic > DG01591  Androgen receptor antagonist
Target-based classification of drugs > Nuclear receptors > Estrogen like receptors > 3-Ketosteroid receptor > NR3C4 (AR)

Comment:
Anti-androgen

Cross-references:
CAS: 89672-11-7
PubChem: 17397649
LigandBox: D03515
J-GLOBAL: J408.683J J561.989K
